EC 3.6.4.B10: chaperonin ATPase (protein-folding, protecting from aggregation, protein stabilizing) (BRENDA) (part 5 of 5)
Reaction: ATP + H2O = ADP + phosphate

Protein in Rattus norvegicus: Tcp1 (P28480), Cct2 (Q5XIM9), Cct3 (Q6P502), Cct4 (Q7TPB1), Cct5 (Q68FQ0), Cct6a (Q3MHS9), Cct7 (D4AC23), Cct8 (D4ACB8) (genes CCT1-5, 6A, 7, and 8 encoding subunits CCT-alpha, CCT-beta, CCT-gamma, CCT-delta, CCT-epsilon, CCT-zeta, CCT-eta, and CCT-theta) [Willison 2018]
Natural substrates and products in Rattus norvegicus: ATP + H2O -> ADP + phosphate [Willison 2018]
Metals and ions in Rattus norvegicus: Mg2+ (required) [Willison 2018]
KM in Rattus norvegicus: chaperonins are machines driven by cycles of ATP binding and hydrolysis, and they all show strong interring negative cooperativity, meaning that the rings are generally in alternative states. Binding cooperativity is positive when the presence of an already bound ligand enhances the binding of another to the macromolecule. Within the CCT rings, there is weak positive cooperativity which may be concerted or sequential, and this aspect of the cooperativity effect is very difficult to distinguish kinetically using Hill coefficients of ATPase kinetics [Willison 2018]
Function in Rattus norvegicus: evolution (co-evolution of CCT and the eukaryotic cytoskeleton, overview) [Willison 2018]; malfunction (mutations of subunit CCT5 are involved in sensory neuropathy. Mutation C450Y of subunit CCT4 is involved in hereditary sensory neuropathies that show degeneration of the fibres in the sensory periphery neurons) [Willison 2018]; metabolism (CCT-actin system, overview) [Willison 2018]; structure and evolution of eukaryotic chaperonin-containing TCP-1 and its mechanism that folds actin into a protein spring, overview [Willison 2018]
Localisation in Rattus norvegicus: cytosol [Willison 2018]
Variants in Rattus norvegicus: C450Y (naturally occuring mutation in subunit CCT4) [Willison 2018]
Subunits in Rattus norvegicus: heterohexadecamer [Willison 2018]; both subunits CCT4 and CCT5 can be assembled into homomeric hexadecamers which allow them to be studied individually in the context of an assembled ring system [Willison 2018]
Names used in Rattus norvegicus: CCT [Willison 2018]; CCT ATPase [Willison 2018]; CCT/TRiC [Willison 2018]; eukaryotic chaperonin [Willison 2018]; TCP-1 [Willison 2018]

Protein in Dictyostelium discoideum: tcp1 (Q55BM4), cct2 (Q54ES9), cct3 (Q54TH8), cct4 (Q54CL2), cct5 (Q54TD3), cct6 (Q76NU3), cct7 (Q54ER7), cct8 (Q552J0) (genes CCT1-8 encoding subunits CCT-alpha, CCT-beta, CCT-gamma, CCT-delta, CCT-epsilon or CCT5 isoform A, CCT-zeta, CCT-eta, and CCT-theta) [Willison 2018]
Natural substrates and products in Dictyostelium discoideum: ATP + H2O -> ADP + phosphate [Willison 2018]
Cofactors in Dictyostelium discoideum: phosducin I [Willison 2018]; phosducin II [Willison 2018]; phosducin III [Willison 2018]
Metals and ions in Dictyostelium discoideum: Mg2+ (required) [Willison 2018]
KM in Dictyostelium discoideum: chaperonins are machines driven by cycles of ATP binding and hydrolysis, and they all show strong interring negative cooperativity, meaning that the rings are generally in alternative states. Binding cooperativity is positive when the presence of an already bound ligand enhances the binding of another to the macromolecule. Within the CCT rings, there is weak positive cooperativity which may be concerted or sequential, and this aspect of the cooperativity effect is very difficult to distinguish kinetically using Hill coefficients of ATPase kinetics [Willison 2018]
Function in Dictyostelium discoideum: evolution (co-evolution of CCT and the eukaryotic cytoskeleton, overview) [Willison 2018]; malfunction (gene deletion of the gene encoding cofactor phosducin I in Dictyostelium discoideum causes inhibition of G-protein signalling and Gbetagamma dimer formation, deletion of the phosducin II gene is lethal with cell division collapse after 5 days, while deletion of phosducin IIII gene causes no phenotype) [Willison 2018]; structure and evolution of eukaryotic chaperonin-containing TCP-1 and its mechanism that folds actin into a protein spring, overview [Willison 2018]
Localisation in Dictyostelium discoideum: cytosol [Willison 2018]
Names used in Dictyostelium discoideum: CCT [Willison 2018]; CCT ATPase [Willison 2018]; CCT/TRiC [Willison 2018]; eukaryotic chaperonin [Willison 2018]; TCP-1 [Willison 2018]

Protein in Thermococcus sp. JCM 11816: thsA (P61112), thsB (O24730) (thermosome subunits alpha and beta; KS-1) [Zako 2016]
Natural substrates and products in Thermococcus sp. JCM 11816: ATP + H2O -> ADP + phosphate [Zako 2016]; the enzyme assists in folding of IPMDH [Zako 2016]
Cofactors in Thermococcus sp. JCM 11816: the group II CPNs do not require a GroES-like co-CPN but have a built-in lid that is composed of a helical protrusion in the apical domain. The rate of transfer of a substrate protein from PFD to CPN correlates with the strength of the PFD-CPN interaction [Zako 2016]; prefoldin (PFD, is a jellyfish-like hexameric protein that is exclusively found in archaea and eukaryotes, ans is a molecular chaperone that captures an unfolded protein substrate and transfers it to a group II chaperonin (CPN). The transfer of a substrate from PFD to CPN involves a direct interaction, PFD interacts with the apical domain of CPN. Analysis of protein-folding mechanism of PFD and CPN using the PFD-CPN systems of the hyperthermophilic archaea, the C-terminal region contributes to the functional cooperation between PFDalpha1beta1 and CPNbeta, overview. The C-terminus of the PFD alpha subunit is not important for the interaction with CPN and substrate transfer) [Zako 2016]
Metals and ions in Thermococcus sp. JCM 11816: Mg2+ (required) [Zako 2016]
Function in Thermococcus sp. JCM 11816: evolution (chaperonins (CPNs) are subdivided into group I and group II. Group I CPNs are present in bacteria and in the organelles of eukaryotes. Group II CPNs exist in the cytosol of archaea and eukaryotes) [Zako 2016]; analysis of molecular mechanisms of group II CPNs, ATP is involved in the protein folding inducing conformational changes of substrate and enzyme, overview [Zako 2016]; physiological function (chaperonins (CPNs) are ubiquitous, double ring-shaped molecular chaperones that capture unfolded proteins in their cavities and assist in protein folding in an ATP-dependent manner. Prefoldin (PFD) captures an unfolded protein substrate and transfers it to a group II chaperonin (CPN). The transfer of a substrate from PFD to CPN involves a direct interaction, PFD interacts with the apical domain of CPN, analysis of protein-folding mechanism of PFD and CPN using the PFD-CPN systems of the hyperthermophilic archaea, overview) [Zako 2016]
Localisation in Thermococcus sp. JCM 11816: cytosol [Zako 2016]
Variants in Thermococcus sp. JCM 11816: construction of three CPNbeta mutants, with the truncation of 1, 2 and 6 amino acids from the C-terminus, named CPNbetaTc1, CPNbetaTc2 and CPNbetaTc6, respectively. CPNbetaTc2 and CPNbetaTc6 are designed to delete two hydrophobic amino acid residues from the CPNbeta C-terminus (Gly-Ser-Glu-Asp-/Phe-Gly-Ser-Asp-/Leu-Asp, with / indicating Tc6 and Tc2 truncation positions). The mutants form hexadecameric homooligomers, similar to the wild-type CPNbeta (CPNbetaWT). The thermal aggregation of CS is completely suppressed by the presence of an equimolar amount of the CPNbeta mutant variants. The truncation mutants exhibit the same protection abilities as CPNbetaWT. The mutant isoforms CPNbeta and PFDalpha1beta1 from strain KS1 interact with each other at high affinity, interaction analysis using immobilized PFDalpha1beta1, overview [Zako 2016]
Subunits in Thermococcus sp. JCM 11816: hexadecamer [Zako 2016]
Names used in Thermococcus sp. JCM 11816: group II chaperonin [Zako 2016]; group II CPN [Zako 2016]; thermosome [Zako 2016]

Protein in Candida albicans: TCP1 (Q59QB7), CCT2 (Q59YC4), CCT3 (Q5AK16), CCT5 (Q59Z12), CCT6 (A0A1D8PMN9), CCT7 (Q59YH4), CCT8 (P47828) (genes CCT1-5, and 6-8 encoding subunits CCT-alpha, CCT-beta, CCT-gamma, CCT-epsilon, CCT-zeta, CCT-eta, and CCT-theta) [Willison 2018]
Natural substrates and products in Candida albicans: ATP + H2O -> ADP + phosphate [Willison 2018]
Metals and ions in Candida albicans: Mg2+ (required) [Willison 2018]
KM in Candida albicans: chaperonins are machines driven by cycles of ATP binding and hydrolysis, and they all show strong interring negative cooperativity, meaning that the rings are generally in alternative states. Binding cooperativity is positive when the presence of an already bound ligand enhances the binding of another to the macromolecule. Within the CCT rings, there is weak positive cooperativity which may be concerted or sequential, and this aspect of the cooperativity effect is very difficult to distinguish kinetically using Hill coefficients of ATPase kinetics [Willison 2018]
Function in Candida albicans: evolution (co-evolution of CCT and the eukaryotic cytoskeleton, overview) [Willison 2018]; structure and evolution of eukaryotic chaperonin-containing TCP-1 and its mechanism that folds actin into a protein spring, overview [Willison 2018]; physiological function (CCT is a key modulator of echinocandin susceptibility) [Willison 2018]
Localisation in Candida albicans: cytosol [Willison 2018]
Application in Candida albicans: drug development (development of cell-based CCT inhibitors using peptide reagents and HSF1A, a benzyl-pyrazole-based small molecule) [Willison 2018]
Names used in Candida albicans: CCT [Willison 2018]; CCT ATPase [Willison 2018]; CCT/TRiC [Willison 2018]; eukaryotic chaperonin [Willison 2018]; TCP-1 [Willison 2018]

Protein in Arabidopsis thaliana: CCT1 (P28769), CCT2 (Q940P8), CCT3 (Q84WV1), CCT4 (Q9LV21), CCT5 (O04450), CCT6A (Q9M888), CCT7 (Q9SF16), CCT8 (Q94K05) (genes CCT1-8 encoding subunits CCT-alpha, CCT-beta, CCT-gamma, CCT-delta, CCT-epsilon, CCT-zeta-1, CCT-eta, and CCT-theta) [Willison 2018]
Natural substrates and products in Arabidopsis thaliana: ATP + H2O -> ADP + phosphate [Willison 2018]
Metals and ions in Arabidopsis thaliana: Mg2+ (required) [Willison 2018]
KM in Arabidopsis thaliana: chaperonins are machines driven by cycles of ATP binding and hydrolysis, and they all show strong interring negative cooperativity, meaning that the rings are generally in alternative states. Binding cooperativity is positive when the presence of an already bound ligand enhances the binding of another to the macromolecule. Within the CCT rings, there is weak positive cooperativity which may be concerted or sequential, and this aspect of the cooperativity effect is very difficult to distinguish kinetically using Hill coefficients of ATPase kinetics [Willison 2018]
Function in Arabidopsis thaliana: evolution (co-evolution of CCT and the eukaryotic cytoskeleton, overview) [Willison 2018]; structure and evolution of eukaryotic chaperonin-containing TCP-1 and its mechanism that folds actin into a protein spring, overview [Willison 2018]; physiological function (the enzyme complex CCT is involved in stem cell identity and protein translocation) [Willison 2018]
Localisation in Arabidopsis thaliana: cytosol [Willison 2018]
Names used in Arabidopsis thaliana: CCT [Willison 2018]; CCT ATPase [Willison 2018]; CCT/TRiC [Willison 2018]; eukaryotic chaperonin [Willison 2018]; TCP-1 [Willison 2018]

Protein in Aeropyrum pernix K1: studied in [Shin 2010]
Substrates and products in Aeropyrum pernix K1: ATP + H2O -> ADP + phosphate (in the presence of ATP, ApCpnB effectively protects citrate synthase and alcohol dehydrogenase from thermal aggregation and inactivation at 43°C and 50°C, respectively. Specifically, the activity of malate dehydrogenase (MDH) at 85°C is greatly stabilized by the addition of ApCpnB and ATP) [Shin 2010]
Subunits in Aeropyrum pernix K1: x * 61200, SDS-PAGE [Shin 2010]
Molecular weight in Aeropyrum pernix K1: 61200 Da (x * 61200, SDS-PAGE) [Shin 2010]
Cloning in Aeropyrum pernix K1: subcloned into vector pET21a. The constructed pET21a-ApCpnB is transformed into Escherichia coli BL21 Codonplus (DE3) [Shin 2010]
Purification in Aeropyrum pernix K1: recombinant enzyme [Shin 2010]
Application in Aeropyrum pernix K1: synthesis (ApCpnB has both foldase and holdase activities and can be used as a powerful molecular machinery for the production of recombinant proteins as soluble and active forms in Escherichia coli) [Shin 2010]
Names used in Aeropyrum pernix K1: ApCpnB [Shin 2010]; chaperonin B [Shin 2010]

Protein in Haloarcula marismortui: studied in [Franzetti 2001]
Natural substrates and products in Haloarcula marismortui: ATP + H2O -> ADP + phosphate (the enzyme can protect halophilic proteins against denaturation under conditions of cellular hyposaline stress) [Franzetti 2001]
Substrates and products in Haloarcula marismortui: ATP + H2O -> ADP + phosphate (P45 forms complexes with halophilic malate dehydrogenase during its salt-dependent denaturation/renaturation and decreases the rate of deactivation of the enzyme in an ATP-dependent manner) [Franzetti 2001]
Function in Haloarcula marismortui: physiological function (the enzyme can protect halophilic proteins against denaturation under conditions of cellular hyposaline stress) [Franzetti 2001]
Expression in Haloarcula marismortui: up-regulated (induced when halophilic cells are exposed to a low salt stress) [Franzetti 2001]
Subunits in Haloarcula marismortui: decamer (10 * 55000, SDS-PAGE, assembles into a large ring-shaped oligomeric complex comprising about 10 subunits) [Franzetti 2001]
Molecular weight in Haloarcula marismortui: 55000 Da (10 * 55000, SDS-PAGE, assembles into a large ring-shaped oligomeric complex comprising about 10 subunits) [Franzetti 2001]
Names used in Haloarcula marismortui: protein P45 [Franzetti 2001]

Protein in Aeropyrum pernix DSM 11879: thsA (Q9YDK6) (and Q9YA66 Q9YDK6: alpha-subunit, Q9YA66: beta-subunit) [Kim 2011]; thsA (Q9YDK6), thsB (Q9YA66) (Q9YDK6: alpha-subunit, Q9YA66: beta-subunit) [Lee 2013]
Substrates and products in Aeropyrum pernix DSM 11879: ATP + H2O the enzyme protects citrate synthase and alcohol dehydrogenase from thermal aggregation and inactivation at 43°C and 50°C, respectively, and malate dehydrogenase from thermal inactivation at 80°C and 85°C. In the presence of ATP, the protective effects of alpha- and beta-subunits on citrate synthase from thermal aggregation and inactivation, and alcohol dehydrogenase from thermal aggregation, are more enhanced, whereas cooperation between chaperonins and ATP in protection activity on alcohol dehydrogenase and malate dehydrogenase (at 85°C) from thermal inactivation is not observed. Specifically, the presence of both alpha- and beta- subunits can effectively protect malate dehydrogenase from thermal inactivation at 80°C in an ATP-dependent manner; products: ADP + phosphate [Kim 2011]; ATP + H2O -> ADP + phosphate (addition of ApCpnA (subunit alpha) and ApCpnB (subunit beta) effectively protects citrate synthase and alcohol dehydrogenase from thermal aggregation and inactivation at 43°C and 50°C, respectively. Purified enzyme hydrolyzes the nucleotides with the following efficacy (from highest to lowest): ATP > CTP > UTP > GTP) [Lee 2013]; CTP + H2O -> CDP + phosphate (addition of ApCpnA (subunit alpha) and ApCpnB (subunit beta) effectively protects citrate synthase and alcohol dehydrogenase from thermal aggregation and inactivation at 43°C and 50°C, respectively. Purified enzyme hydrolyzes the nucleotides with the following efficacy (from highest to lowest): ATP > CTP > UTP > GTP) [Lee 2013]; GTP + H2O -> GDP + phosphate (addition of ApCpnA (subunit alpha) and ApCpnB (subunit beta) effectively protects citrate synthase and alcohol dehydrogenase from thermal aggregation and inactivation at 43°C and 50°C, respectively. Purified enzyme hydrolyzes the nucleotides with the following efficacy (from highest to lowest): ATP > CTP > UTP > GTP) [Lee 2013]; UTP + H2O -> UDP + phosphate (addition of ApCpnA (subunit alpha) and ApCpnB (subunit beta) effectively protects citrate synthase and alcohol dehydrogenase from thermal aggregation and inactivation at 43°C and 50°C, respectively. Purified enzyme hydrolyzes the nucleotides with the following efficacy (from highest to lowest): ATP > CTP > UTP > GTP) [Lee 2013]

Protein in Saccharomyces cerevisiae ATCC 204508: TCP1 (P12612) [Skjaerven 2015]; TCP1 (P12612), CCT2 (P39076), CCT3 (P39077), CCT4 (P39078), CCT5 (P40413), CCT6 (P39079), CCT7 (P42943), CCT8 (P47079) (genes CCT1-8 encoding subunits CCT-alpha, CCT-beta, CCT-gamma, CCT-delta, CCT-epsilon, CCT-zeta, CCT-eta, and CCT-theta) [Willison 2018, Korobko 2016]
Natural substrates and products in Saccharomyces cerevisiae ATCC 204508: ATP + H2O -> ADP + phosphate [Skjaerven 2015, Willison 2018, Korobko 2016]; TRiC mediates protein folding by encapsulation. It utilizes a built-in lid mechanism of helical protrusions extending from the apical domains that function similar to the blades of a camera iris. This mechanism allows linker sequences between sequential protein domains to protrude through the narrow oculus of the aperture for domain-wise protein encapsulation. The apical domains of the paralogous subunits differ in their specificity for substrate protein binding, allowing TRiC to mediate the folding of a range of structurally diverse proteins including tubulins and actin, as well as many proteins with WD40 beta-propeller domains. Cavity closure is triggered by ATP hydrolysis, not ATP binding. TRiC also binds and masks polyQ-expanded fragments of the Huntington's disease protein, inhibiting their toxic aggregation [Skjaerven 2015]
Substrates and products in Saccharomyces cerevisiae ATCC 204508: CCT/TRiC is mixed rapidly with different concentrations of ATP, and the amount of phosphate formed upon ATP hydrolysis is measured as a function of time using the coumarin-labeled phosphate-binding protein method. Two burst phases are observed, followed by a lag phase and then a linear steady-state phase of ATP hydrolysis [Korobko 2016]

Protein in Thermococcus sp. KS-1: thsB (O24730) (beta-subunit) [Yamamoto 2014]; thsB (O24730), thsA (P61112) (thsB (O24730): subunit beta; thsA (P61112): subunit alpha) [Nakagawa 2014, Sekiguchi 2013]
Natural substrates and products in Thermococcus sp. KS-1: ATP + H2O -> ADP + phosphate [Yamamoto 2014, Nakagawa 2014, Sekiguchi 2013]; ATP-dependent rotational motion of a group II chaperonin [Sekiguchi 2013]
Substrates and products in Thermococcus sp. KS-1: enzyme TKS1-CPN shows a strong protein-folding activity [Yamamoto 2014]

Protein in Thermococcus sp. KS1: thsA (P61112) (alpha-subunit) [Yamamoto 2014]
Natural substrates and products in Thermococcus sp. KS1: ATP + H2O -> ADP + phosphate [Yamamoto 2014]
Substrates and products in Thermococcus sp. KS1: enzyme TKS1-CPN shows a strong protein-folding activity [Yamamoto 2014]

Protein in Pyrococcus horikoshii OT-3: ths (O57762) [Okochi 2004]
Substrates and products in Pyrococcus horikoshii OT-3: ATP + H2O -> ADP + phosphate (the enzyme exists as a homooligomer in a double-ring structure, which captures non-native proteins in a central cavity to promote correct folding in an ATP-dependent manner. It protects the citrate synthase of a porcine heart from thermal aggregation at 45°C, and does the same on the isopropylmalate dehydrogenase of Thermus thermophilus HB8, at 90°C. It enhances the refolding of green fluorescent protein, which has been unfolded by low pH, in an ATP-dependent manner. It is not effective in the refolding of isopropylmalate dehydrogenase, the refolding efficiency is enhanced by the cooperation of the enzyme with Pyrococcus prefoldin) [Okochi 2004]

Protein in Thermoplasma acidophilum ATCC 25905: thsA (P48424), thsB (P48425) (thsA (P48424): alpha-subunit; thsB (P48425): beta-subunit) [Jayasinghe 2012, Skjaerven 2015]
Natural substrates and products in Thermoplasma acidophilum ATCC 25905: ATP + H2O -> ADP + phosphate [Jayasinghe 2012]

Protein in Thermococcus kodakarensis KU216: thsB (Q52500) (gene CPKB) [Gao 2015]
Natural substrates and products in Thermococcus kodakarensis KU216: ATP + H2O -> ADP + phosphate [Gao 2015]

Protein in Candida albicans ATCC MYA-2876: TCP1 (Q59QB7), CCT2 (Q59YC4), CCT3 (Q5AK16), CCT5 (Q59Z12), CCT6 (A0A1D8PMN9), CCT7 (Q59YH4), CCT8 (P47828) (genes CCT1-5, and 6-8 encoding subunits CCT-alpha, CCT-beta, CCT-gamma, CCT-epsilon, CCT-zeta, CCT-eta, and CCT-theta) [Willison 2018]
Natural substrates and products in Candida albicans ATCC MYA-2876: ATP + H2O -> ADP + phosphate [Willison 2018]

Protein in Rattus norvegicus Sprague-Dawley: Tcp1 (P28480), Cct2 (Q5XIM9), Cct3 (Q6P502), Cct4 (Q7TPB1), Cct5 (Q68FQ0), Cct6a (Q3MHS9), Cct7 (D4AC23), Cct8 (D4ACB8) (genes CCT1-5, 6A, 7, and 8 encoding subunits CCT-alpha, CCT-beta, CCT-gamma, CCT-delta, CCT-epsilon, CCT-zeta, CCT-eta, and CCT-theta) [Willison 2018]
Natural substrates and products in Rattus norvegicus Sprague-Dawley: ATP + H2O -> ADP + phosphate [Willison 2018]

Protein in Drosophila melanogaster Oregon R: CCT1 (P12613), CCT2 (Q9W392), CCT3 (P48605), CCT4 (Q9VK69), CCT5 (Q7KKI0), CCT6 (Q9VXQ5), CCT7 (Q9VHL2), CCT8 (Q7K3J0) (genes CCT1-8 encoding subunits CCT-alpha, CCT-beta, CCT-gamma, CCT-delta, CCT-epsilon or CCT5 isoform A, CCT-zeta, CCT-eta, and CCT-theta) [Ohhara 2019]

References:
[Shin 2010] Shin, E.J.; Lee, J.W.; Kim, J.H.; Jeon, S.J.; Kim, Y.H.; Nam, S.W. Overexpression, purification, and characterization of beta-subunit group II chaperonin from hyperthermophilic Aeropyrum pernix K1 (2010), J. Microbiol. Biotechnol., 20, 542-549.
[Okochi 2004] Okochi, M.; Matsuzaki, H.; Nomura, T.; Ishii, N.; Yohda, M. Molecular characterization of the group II chaperonin from the hyperthermophilic archaeum Pyrococcus horikoshii OT3 (2004), Extremophiles, 9, 127-134.
[Franzetti 2001] Franzetti, B.; Schoehn, G.; Ebel, C.; Gagnon, J.; Ruigrok, R.W.; Zaccai, G. Characterization of a novel complex from halophilic archaebacteria, which displays chaperone-like activities in vitro (2001), J. Biol. Chem., 276, 29906-29914.
[Kim 2011] Kim, J.H.; Lee, J.W.; Shin, E.J.; Nam, S.W. Cooperativity of alpha- and beta-subunits of group II chaperonin from the hyperthermophilic archaeum Aeropyrum pernix K1 (2011), J. Microbiol. Biotechnol., 21, 212-217.
[Lee 2013] Lee, J.W.; Kim, S.W.; Kim, J.H.; Jeon, S.J.; Kwon, H.J.; Kim, B.W.; Nam, S.W. Functional characterization of the alpha- and beta-subunits of a group II chaperonin from Aeropyrum pernix K1 (2013), J. Microbiol. Biotechnol., 23, 818-825.
[Jayasinghe 2012] Jayasinghe, M.; Shrestha, P.; Wu, X.; Tehver, R.; Stan, G. Weak intra-ring allosteric communications of the archaeal chaperonin thermosome revealed by normal mode analysis (2012), Biophys. J., 103, 1285-1295.
[Skjaerven 2015] Skjaerven, L.; Cuellar, J.; Martinez, A.; Valpuesta, J.M. Dynamics, flexibility, and allostery in molecular chaperonins (2015), FEBS Lett., 589, 2522-2532.
[Gao 2015] Gao, L.; Imanaka, T.; Fujiwara, S. A mutant chaperonin that is functional at lower temperatures enables hyperthermophilic Archaea to grow under cold-stress conditions (2015), J. Bacteriol., 197, 2642-2652.
[Yamamoto 2014] Yamamoto, Y.Y.; Abe, Y.; Moriya, K.; Arita, M.; Noguchi, K.; Ishii, N.; Sekiguchi, H.; Sasaki, Y.C.; Yohda, M. Inter-ring communication is dispensable in the reaction cycle of group II chaperonins (2014), J. Mol. Biol., 426, 2667-2678.
[Nakagawa 2014] Nakagawa, A.; Moriya, K.; Arita, M.; Yamamoto, Y.; Kitamura, K.; Ishiguro, N.; Kanzaki, T.; Oka, T.; Makabe, K.; Kuwajima, K.; Yohda, M. Dissection of the ATP-dependent conformational change cycle of a group II chaperonin (2014), J. Mol. Biol., 426, 447-459.
[Sekiguchi 2013] Sekiguchi, H.; Nakagawa, A.; Moriya, K.; Makabe, K.; Ichiyanagi, K.; Nozawa, S.; Sato, T.; Adachi, S.; Kuwajima, K.; Yohda, M.; Sasaki, Y.C. ATP dependent rotational motion of group II chaperonin observed by X-ray single molecule tracking (2013), PLoS ONE, 8, e64176.
[Willison 2018] Willison, K.R. The structure and evolution of eukaryotic chaperonin-containing TCP-1 and its mechanism that folds actin into a protein spring (2018), Biochem. J., 475, 3009-3034 .
[Korobko 2016] Korobko, I.; Nadler-Holly, M.; Horovitz, A. Transient kinetic analysis of ATP hydrolysis by the CCT/TRiC chaperonin (2016), J. Mol. Biol., 428, 4520-4527 .
[Zako 2016] Zako, T.; Sahlan, M.; Fujii, S.; Yamamoto, Y.Y.; Tai, P.T.; Sakai, K.; Maeda, M.; Yohda, M. Contribution of the C-terminal region of a group II chaperonin to its interaction with prefoldin and substrate transfer (2016), J. Mol. Biol., 428, 2405-2417 .
[Ohhara 2019] Ohhara, Y.; Nakamura, A.; Kato, Y.; Yamakawa-Kobayashi, K. Chaperonin TRiC/CCT supports mitotic exit and entry into endocycle in Drosophila (2019), PLoS Genet., 15, e1008121 .